phosphatidylethanolamine (18:1(11Z)/18:1(9Z)) (cpd30465) in ModelSEED biochemistry

Formed in:
- H2O [inside] + ATP [inside] + phosphatidylethanolamine (18:1(11Z)/18:1(9Z)) [inside] => ADP [inside] + Phosphate [inside] + H+ [inside] + phosphatidylethanolamine (18:1(11Z)/18:1(9Z)) [outside] (rxn34433)
- Oleoyl-CoA + 1-Acyl-sn-glycero-3-phosphoethanolamine (18:1(11Z)) <=> CoA + phosphatidylethanolamine (18:1(11Z)/18:1(9Z)) (rxn35146)
- CDPethanolamine + 1,2-Diacyl-sn-glycerol (1-(11Z)-octadecenoyl,2-(9Z)-octadecenoyl, 18:1(11Z)/18:1(9Z)) <=> CMP + H+ + phosphatidylethanolamine (18:1(11Z)/18:1(9Z)) (rxn35162)
Consumed in:
- 2 NADH + O2 + 2 H+ + phosphatidylethanolamine (18:1(11Z)/18:1(9Z)) <=> 2 H2O + 2 NAD + phosphatidylethanolamine (18:1(11Z)/18:2(9Z,12Z)) (rxn35016)
- H2O + phosphatidylethanolamine (18:1(11Z)/18:1(9Z)) <=> H+ + 1-Acyl-sn-glycero-3-phosphoethanolamine (18:1(11Z)) + octadecenoate (18:1(9Z)) (rxn35187)
- H2O + phosphatidylethanolamine (18:1(11Z)/18:1(9Z)) <=> H+ + Aminoethanol + 1-(11Z)-octadecenoyl,2-(9Z)-octadecenoyl-sn-glycerol 3-phosphate (rxn35200)